EC 5.1.1.5: lysine racemase

Reaction catalysed:
- L-lysine = D-lysine
Comments:
- The enzyme is involved in a lysine catabolic pathway.
Class: Isomerases (EC 5.-.-.-) > Racemases and epimerases (EC 5.1.-.-) > Acting on amino acids and derivatives (EC 5.1.1.-)
Rhea reactions: L-lysine = D-lysine (RHEA:22864)
Cofactors recorded on its proteins: pyridoxal 5'-phosphate (3)
Pathways recorded on its proteins:
- Cell wall biogenesis; peptidoglycan biosynthesis (1)

Swiss-Prot proteins (3 in 3 organisms):
- Oenococcus oeni (strain ATCC BAA-331 / PSU-1): OEOE_0162 (Q04HB7)
- Proteus mirabilis: lyr (M4GGR9)
- Thermotoga maritima (strain ATCC 43589 / DSM 3109 / JCM 10099 / NBRC 100826 / MSB8): TM_1597 (Q9X1T3)
